A tailoring enzyme of natural product biosynthesis.

Organism: Penicillium chrysogenum
Cluster: penicillin (MIBiG BGC0000404)
Cofactors: Coenzyme A
Catalyzes the exchange of the alpha-aminoadipyl side chain of IPN with a phenylacetyl moiety, to yield penicillin G.

Reaction 1: acylation. Transacylation of side chain of isopenicillin N in the biosynthetic pathway of penicillin G.
  CC1(C)SC2[C@H](NC(=O)CCC[C@H](N)C(=O)O)C(=O)N2[C@H]1C(=O)O => CC1(C)SC2[C@H](NC(=O)Cc3ccccc3)C(=O)N2[C@H]1C(=O)O (Transacylation of isopenicillin N to penicillin G (benzylpenicillin) by replacement of alpha-aminoadipyl side chain with phenylacetly moiety. )
  reaction SMARTS: [#6:3]-[#6:2]1(-[#16:10]-[#6:9]2-[#7:5](-[#6:6](/[#6@:8]-2-[#7:11]-[#6](-[#6]-[#6]-[#6]-[#6@@](-[#6](=[#8])-[#8])/[#7])=[#8])=[#8:7])-[#6@:4]\1-[#6:22](=[#8:24])-[#8:23])-[#6:1]>>[#6:3]-[#6:2]1(-[#16:10]-[#6:9]2-[#7:5](-[#6:6](/[#6@:8]-2-[#7:11]-[#6](=[#8])-[#6]-[#6]2:[#6]:[#6]:[#6]:[#6]:[#6]:2)=[#8:7])-[#6@:4]\1-[#6:22](=[#8:24])-[#8:23])-[#6:1]
  Rhea 20720, EC 2.3.1.164
  evidence: Heterologous expression, In vitro assay; doi:10.1038/ncomms15202, doi:10.1128/jb.172.10.5908-5914.1990

References: doi:10.1038/ncomms15202, doi:10.1128/jb.172.10.5908-5914.1990

The enzyme is PenDE, Acyl-CoA:isopenicillin N N-acyltransferase (MITE MITE0000248; uniprot B6HLT9, genpept ABA70584.1).